Representative summary of the non-glycolytic roles of GAPDH
Regulation of Autophagy by Nuclear GAPDH and Its Aggregates in Cancer and Neurodegenerative Disorders. Giovanna Butera, et al. Int J Mol Sci. 2019 May;20(9):2062. PMC6539768, F1

Representative summary of the non-glycolytic roles of GAPDH. (1) GAPDH interaction with microtubule helps in microtubular dynamics. (2) GAPDH favors actin polymerization. (3) GAPDH acts as chaperone with endogenous and exogenous heme. (4) GAPDH phosphorylation is involved in early secretory pathway transport. (5) In response to glucose deprivation, activated AMPK phosphorylates GAPDH in the cytosol inducing GAPDH translocation to the nucleus and its binding with SIRT1 promoting autophagy. (6) GAPDH phosphorylation by AKT blocks the translocation of the enzyme to the nucleus. (7) In the nucleus, GAPDH binds to PARP1 or damaged DNA to induce DNA repair. (8) SNO-GAPDH binds Siah1 and the complex translocates into the nucleus inducing cell death related genes. (9) GAPDH glycolytic activity can be inhibited by S-thiolation increasing respiratory cellular metabolism. (10) GAPDH binds VDAC1 channel favoring apoptosis by releasing cytochrome c and AIF.
